Effects of Oxygen Limitation on the Biosynthesis of Photo Pigments in the Red Microalgae Galdieria sulphuraria Strain 074G
Effects of Oxygen Limitation on the Biosynthesis of Photo Pigments in the Red Microalgae Galdieria sulphuraria Strain 074G. Fean Davisunjaya Sarian, et al. PLoS One. 2016;11(2):e0148358. PMC4747464, F5

The enzymes catalyzing each step are indicated (adapted from IUBMB) [].
